# catalase (katA, PA4236); also called catA

Organism: Pseudomonas aeruginosa PAO1
Location: Outer Membrane Vesicle
General function: response to stimulus, oxidation-reduction process
Specific function: heme binding, catalase activity

## Reactions
2 hydrogen peroxide => 2 H2O + oxygen

## Gene Ontology
Function: heme binding; catalase activity
Process: response to stimulus; oxidation-reduction process